Relations of Homo sapiens SNORD115-23 in Comparative Toxicogenomics Database, through Pathway Commons

SNORD115-23 is affected by valproic acid [PMID 29154799].